Recon3D flux-consistent model: Urea cycle
Organism: Homo sapiens
40 reactions and 24 genes.

- H2O + N(2)-Acetyl-L-Ornithine => Acetate + Ornithine in the cytosol. Acetylornithine Deacetylase (EC 3.5.1.16), encoded by ACY1. PMID 2006156.
- H2O + N-Acetyl-L-Asparagine <=> Acetate + L-Asparagine in the cytosol. Aspartoacylase (EC 3.5.1.15), encoded by ACY3. PMID 10837925, 8252036.
- Glycine + L-Arginine <=> Ornithine + Guanidinoacetic Acid in the cytosol. Glycine Amidinotransferase, Cytosolic (EC 2.1.4.1), encoded by GATM. PMID 8547310.
- S-Adenosyl-L-Methionine + Guanidinoacetic Acid <=> H+ + S-Adenosyl-L-Homocysteine + Creatine in the cytosol. Guanidinoacetate N-Methyltransferase, Cytosolic (EC 2.1.1.2), encoded by GAMT or GAMT. PMID 2001229.
- ATP + Creatine => H+ + ADP + Phosphocreatine in the cytosol. ATP Creatine Kinase, Cytosolic (EC 2.7.3.2), encoded by CKB or CKM. PMID 2883200, 3034271. kegg C02305 MJC SAB c
- Phosphocreatine => Orthophosphate + Creatinine in the cytosol. Creatinine Synthase, no gene assigned.
- Creatine [cytosol] => Creatine [mitochondrion]. Creatine Transport To/from Mitochondria via Diffusion, no gene assigned. PMID 14977199, 3896131.
- ATP + Creatine => H+ + ADP + Phosphocreatine in the mitochondrion. ATP Creatine Kinase (EC 2.7.3.2), encoded by CKMT1B or CKMT2 or CKMT1A. PMID 1917943, 2914937. kegg C02305 MJC
- Phosphocreatine [mitochondrion] => Phosphocreatine [cytosol]. Phosphocreatine Transport To/from Mitochondria via Diffusion, no gene assigned. PMID 14977199, 3896131.
- H+ + Ornithine => CO2 + Putrescine in the cytosol. Ornithine Decarboxylase (EC 4.1.1.17), encoded by ODC1. PMID 2317811. JLR- added proton to balance
- S-Adenosylmethioninamine + Putrescine => H+ + 5-Methylthioadenosine + Spermidine in the cytosol. Spermidine Synthase (EC 2.5.1.16), encoded by SRM. PMID 2069720, 8343131.
- S-Adenosylmethioninamine + Spermidine => H+ + Spermine + 5-Methylthioadenosine in the cytosol. Spermine Synthase (EC 2.5.1.22), encoded by SMS or SRM. PMID 7546290.
- Acetyl Coenzyme A + Spermidine <=> H+ + CoA + N(1)-Acetylspermidine in the cytosol. Diamine N-Acetyltransferase (EC 2.3.1.57), no gene assigned. PMID 10978316. IT - fixed proton
- Acetyl Coenzyme A + Spermidine <=> H+ + CoA + N(8)-Acetylspermidine in the cytosol. RE1235C, no gene assigned. IT - fixed proton
- NAD+ + Spermidine <=> H+ + NADH + Dehydrospermidine in the cytosol. Deoxyhypusine Synthase (EC 2.5.1.46), no gene assigned. PMID 9188485.
- Dehydrospermidine <=> Trimethylenediaminium + 1-Pyrroline in the cytosol. Deoxyhypusine Synthase (EC 2.5.1.46), no gene assigned. PMID 9188485.
- 4-Aminobutanal <=> H2O + 1-Pyrroline in the cytosol. RE0691 (EC 2.6.1.82), no gene assigned. PMID 10047787, 7040832.
- H2O + L-Arginine => Urea + Ornithine in the mitochondrion. Arginase, Mitochondrial (EC 3.5.3.1), encoded by ARG2. PMID 9144563.
- Ornithine + Carbamoyl Phosphate => H+ + Orthophosphate + L-Citrulline in the mitochondrion. Ornithine Carbamoyltransferase, Irreversible (EC 2.1.3.3), encoded by OTC. PMID 12538786, 6372096.
- 2-Oxoglutarate + Ornithine <=> L-Glutamate + L-Glutamate 5-Semialdehyde in the mitochondrion. Ornithine Transaminase Reversible, Mitochondrial (EC 2.6.1.13), encoded by OAT. PMID 9514741. kh 1/7/03 SAB m
- H2O + NAD+ + L-Glutamate 5-Semialdehyde <=> 2 H+ + NADH + L-Glutamate in the mitochondrion. L-Glutamate 5-Semialdehyde:NAD+ Oxidoreductase (EC 1.5.1.12), encoded by ALDH4A1. PMID 1286669, 2211729.
- L-Glutamate + Acetyl Coenzyme A => H+ + CoA + N-Acetyl-L-Glutamate in the mitochondrion. N-Acteylglutamate Synthase, Mitochondrial (EC 2.3.1.1), encoded by NAGS. PMID 12459178.
- L-Glutamate + ATP => ADP + L-Glutamate 5-Phosphate in the mitochondrion. Glutamate 5-Kinase, Mitochondrial (EC 2.7.2.11), encoded by ALDH18A1. PMID 10037775.
- H+ + NADPH + L-Glutamate 5-Phosphate => NADP+ + Orthophosphate + L-Glutamate 5-Semialdehyde in the mitochondrion. Glutamate-5-Semialdehyde Dehydrogenase, Mitochondrial (EC 1.2.1.41), encoded by ALDH18A1. PMID 10037775. SAB m TDV: name change from G5SDm
- Urea [cytosol] <=> Urea [mitochondrion]. Urea Transport via Diffusion, encoded by AQP9. PMID 12096044, 16126913, 9733774.
- FAD + Sarcosine + 5,6,7,8-Tetrahydrofolate => FADH2 + Glycine + 5,10-Methylenetetrahydrofolate in the mitochondrion. Sarcosine Dehydrogenase, Mitochondrial (EC 1.5.99.2), encoded by SARDH. PMID 10444331. SAB EC # is questionable overall reaction is questionable
- H2O + CO2 + 2 ATP + Ammonium => 3 H+ + 2 ADP + Orthophosphate + Carbamoyl Phosphate in the mitochondrion. Carbon-Dioxide:Ammonia Ligase (ADP-Forming, Carbamate-Phosphorylating) (EC 6.3.4.16), encoded by CPS1. PMID 15897806, 175068, 2893372, 3886433, 4347313, 7248316.
- Pyruvate + L-Glutamine => L-Alanine + 2-Oxoglutaramate in the cytosol. L-Glutamine:Pyruvate Aminotransferase (EC 2.6.1.15), no gene assigned. PMID 12850267, 1296212, 3003500, 4762917, 4797019, 4822504, 5059882.
- H2O + 2-Oxoglutaramate => Ammonium + 2-Oxoglutarate in the cytosol. 2-Oxoglutaramate Amidohydrolase (EC 3.5.1.3), encoded by NIT2. PMID 3003502, 319948, 4436326, 5114531, 894284.
- 2-Oxoglutarate + (S)-2-Aminobutanoate <=> 2-Oxobutanoate + L-Glutamate in the cytosol. Alanine Transaminase (EC 2.6.1.2), no gene assigned. PMID 6820415.
- Pyruvate + L-Glutamine => L-Alanine + 2-Oxoglutaramate in the mitochondrion. L-Glutamine:Pyruvate Aminotransferase (EC 2.6.1.15), no gene assigned. PMID 12850267, 1296212, 3003500, 4762917, 4797019, 4822504, 5059882.
- H2O + 2-Oxoglutaramate => 2-Oxoglutarate + Ammonium in the mitochondrion. 2-Oxoglutaramate Amidohydrolase (EC 3.5.1.3), encoded by NIT2. PMID 3003502, 319948, 4436326, 5114531, 894284.
- H2O + Oxygen + Spermine => Ammonium + Hydrogen Peroxide + Spermine Monoaldehyde in the extracellular space. RE0688 (EC 1.4.3.6), encoded by AOC1. PMID 10047787, 7040832.
- H2O + Oxygen + Spermine Monoaldehyde => Ammonium + Hydrogen Peroxide + Spermine Dialdehyde in the extracellular space. RE0827 (EC 1.4.3.6), encoded by AOC1. PMID 10047787, 7040832.
- H2O + Oxygen + Spermidine => Ammonium + Hydrogen Peroxide + Spermidine Monoaldehyde 2 in the extracellular space. RE0689 (EC 1.4.3.6), encoded by AOC1. PMID 10047787, 7040832.
- H2O + Oxygen + Spermidine Monoaldehyde 2 => Ammonium + Hydrogen Peroxide + Spermidine Dialdehyde in the extracellular space. RE0690 (EC 1.4.3.6), encoded by AOC1. PMID 10047787, 7040832.
- H2O + Oxygen + Spermidine => Ammonium + Hydrogen Peroxide + Spermidine Monoaldehyde 1 in the extracellular space. RE0828 (EC 1.4.3.6), encoded by AOC1. PMID 10047787, 7040832.
- H2O + Oxygen + Spermidine Monoaldehyde 1 => Ammonium + Hydrogen Peroxide + Spermidine Dialdehyde in the extracellular space. RE3367 (EC 1.4.3.6), encoded by AOC1. PMID 10047787, 7040832.
- H2O + L-Arginine => Ornithine + Urea in the cytosol. Arginase (EC 3.5.3.1), encoded by ARG1 or ARG2. PMID 1008818.
- L-Glutamate 5-Semialdehyde => H2O + H+ + 1-Pyrroline-5-Carboxylate in the cytosol. L-Glutamate 5-Semialdehyde Dehydratase (Spontaneous) (EC 2.4.1.38), no gene assigned. PMID 10037775. Needed in L-proline biosynthesis

Genes: NAGS, ACY1, ARG2, CKMT1B, CKMT2, CKMT1A, CKB, CKM, ALDH18A1, GAMT, GATM, OTC, OAT, SARDH, SMS, SRM, AQP9, CPS1, ALDH4A1, NIT2, AOC1, ACY3, ARG1, ODC1